# TANK
Type: protein
Organism: Homo sapiens
Identifier: Q92844
Protein name: TRAF family member-associated NF-kappa-B activator

Curated causal relations that act on it:
IKBKE (Inhibitor of nuclear factor kappa-B kinase subunit epsilon) down-regulates the activity of TANK by phosphorylation at Ser406 (CQAVFPPsITSRGDF), Ser208 (DINRGAPsITSVTPR), Ser100 (QPQDKVIsGIAREKL), Ser126 (RKETSARsLGSPLLH), Ser257 (PERPGILsPATSEAV), Ser409 (VFPPSITsRGDFLRH), Ser49 (REQQEQLsLQQTIID), Ser228 (EEDTSFEsLSKFNVK), Ser178 (TATETQCsVPIQCTD).
  Evidence (PMID 10759890; Chlorocebus aethiops, COS-7 cell): IKK-i phosphorylates I-TRAF. In vitro kinase assays demonstrate that IKK‐i phosphorylates I‐TRAF in the middle portion that associates with TRAF2. Interestingly, TRAF2 is freed from the I‐TRAF/TRAF2 complex after I‐TRAF phosphorylation. TRAF2 isdistributed throughout the cytoplasm, in the formof inactive an I-TRAF/TRAF2 complex